# Hydrocortisone acetate and pramoxine hydrochloride
KEGG drug D11657
Also called: Hydrocortisone acetate and pramocaine hydrochloride; Pramosone (TN)

Properties:
Component: Hydrocortisone acetate, Pramoxine hydrochloride

Efficacy:
Anti-inflammatory

Products:
ANALPRAM HC (Legacy Pharma USA), ANALPRAM HC (Legacy Pharma USA), ANALPRAM HC (Legacy Pharma USA), ANALPRAM HC (Sebela Pharmaceuticals), ANALPRAM HC (Sebela Pharmaceuticals), EPIFOAM (Viatris Specialty LLC), HYDROCORTISONE ACETATE PRAMOXINE HCL (Bryant Ranch Prepack), HYDROCORTISONE ACETATE PRAMOXINE HCL (Bryant Ranch Prepack), HYDROCORTISONE ACETATE PRAMOXINE HCL (Padagis Israel Pharmaceuticals), PRAMOSONE (Legacy Pharma USA), PRAMOSONE (Legacy Pharma USA), PRAMOSONE (Sebela Pharmaceuticals), PRAMOSONE (Sebela Pharmaceuticals), PRAMOSONE CREAM (Legacy Pharma USA), PRAMOSONE CREAM (Sebela Pharmaceuticals), PROCTOFOAM (Viatris Specialty LLC)

Classification:
USP drug classification > Dermatological Agents > Dermatological Agents, Other > Dermatological Agents, Combinations > Hydrocortisone Acetate/ Pramoxine Hydrochloride

Comment:
Product: D11657<US>

Cross-references:
CAS: 78457-00-8
PubChem: 405226524
